Hyperplasia, Hyperplasia leads to Promotion, Hepatocelluar carcinoma
Key event relationship 158, AOP-Wiki
Upstream event: Hyperplasia, Hyperplasia
Downstream event: Promotion, Hepatocelluar carcinoma

Part of:
- Uncharacterized liver damage leading to hepatocellular carcinoma (AOP 1)